MNXR131780: protein-tyrosine-phosphatase

Reaction: Protein tyrosine diphosphate + H2O = Protein tyrosine + 2 phosphate
Not balanced or not checked.
Compounds:
- Protein tyrosine diphosphate (MNXM168930; sabiorkM:28420)
- H2O (WATER; mnx:WATER), H2O, charge 0, SMILES [H]O[H]
- Protein tyrosine (MNXM7713; keggC:C00585), C10H10N2O3*2, charge 0, SMILES [*]NC(=O)[C@H](CC1=CC=C(O)C=C1)NC([*])=O
- phosphate (MNXM9; chebi:43474), HO4P, charge -2, SMILES [H]OP(=O)([O-])[O-]
EC numbers: 3.1.3.48 (protein-tyrosine-phosphatase)

The same reaction in each source database:
- SABIO-RK 13139: H2O + Protein tyrosine diphosphate = 2 Phosphate + Protein tyrosine
